Proline, 4-hydroxyproline uptake and utilization

A scenario is the conversion of a defined substrate into a defined product. Each reaction list is pooled over the scenarios named above it and their alternative paths, so a single conversion may use only some of its reactions.

Scenarios: Dioxopentanoate to Oxoglutarate; Hydroxyproline to Dioxopentanoate; Proline to Aminopentanoate; Proline to Hydroxyproline
  H2O + NAD + L-Glutamate5-semialdehyde => NADH + L-Glutamate + 2 H+ (EC 1.2.1.88, 1.5.1.12)
  L-Proline <=> D-Proline (EC 5.1.1.4)
  O2 + D-Proline => H2O2 + H+ + 1-Pyrroline-2-carboxylate (EC 1.4.3.3)
  5-Aminopentanoate + Lipoate <=> D-Proline + Dihydrolipoate (EC 1.21.4.1, 1.4.1.12)
  H+ + FADH2 + 3-Hydroxy-L-1-pyrroline-5-carboxylate => FAD + trans-4-Hydroxy-L-proline (EC 1.5.-.-)
  trans-4-Hydroxy-L-proline <=> cis-4-Hydroxy-D-proline (EC 5.1.1.8)
  O2 + cis-4-Hydroxy-D-proline => H2O2 + H+ + 1-Pyrroline-4-hydroxy-2-carboxylate (EC 1.4.3.3)
  H2O + H+ + 1-Pyrroline-4-hydroxy-2-carboxylate <=> NH3 + 2,5-Dioxopentanoate (EC 3.5.4.22)
  H2O + NADP + 2,5-Dioxopentanoate => NADPH + 2-Oxoglutarate + 2 H+ (EC 1.2.1.26, 1.2.1.3)
  O2 + 2-Oxoglutarate + L-Proline => CO2 + Succinate + trans-4-Hydroxy-L-proline (EC 1.14.11.2, 1.14.11.57)
  L-Proline + A <=> 1-Pyrroline-5-carboxylate + AH2 (EC 1.5.99.8)
  2 H2O + NAD + 1-Pyrroline-5-carboxylate => NADH + L-Glutamate + H+ (EC 1.5.1.12)

Scenario: Proline to Glutamate (2 paths)
  H2O + NAD + L-Glutamate5-semialdehyde => NADH + L-Glutamate + 2 H+ (EC 1.2.1.88, 1.5.1.12)
  L-Proline <=> D-Proline (EC 5.1.1.4)
  O2 + D-Proline => H2O2 + H+ + 1-Pyrroline-2-carboxylate (EC 1.4.3.3)
  5-Aminopentanoate + Lipoate <=> D-Proline + Dihydrolipoate (EC 1.21.4.1, 1.4.1.12)
  H+ + FADH2 + 3-Hydroxy-L-1-pyrroline-5-carboxylate => FAD + trans-4-Hydroxy-L-proline (EC 1.5.-.-)
  trans-4-Hydroxy-L-proline <=> cis-4-Hydroxy-D-proline (EC 5.1.1.8)
  O2 + cis-4-Hydroxy-D-proline => H2O2 + H+ + 1-Pyrroline-4-hydroxy-2-carboxylate (EC 1.4.3.3)
  H2O + H+ + 1-Pyrroline-4-hydroxy-2-carboxylate <=> NH3 + 2,5-Dioxopentanoate (EC 3.5.4.22)
  H2O + NADP + 2,5-Dioxopentanoate => NADPH + 2-Oxoglutarate + 2 H+ (EC 1.2.1.26, 1.2.1.3)
  O2 + 2-Oxoglutarate + L-Proline => CO2 + Succinate + trans-4-Hydroxy-L-proline (EC 1.14.11.2, 1.14.11.57)
  L-Glutamate5-semialdehyde <=> H2O + H+ + 1-Pyrroline-5-carboxylate
  2 H2O + NAD + 1-Pyrroline-5-carboxylate => NADH + L-Glutamate + H+ (EC 1.5.1.12)
  L-Proline + A <=> 1-Pyrroline-5-carboxylate + AH2 (EC 1.5.99.8)